Ginkgo biloba extract
Mus musculus, Comparative Toxicogenomics Database, MeSH C063170

Ginkgo biloba extract results in increased expression of mRNA:
- Abcc4, Akr1b7, Bex1, C1qb, C1qc, Calml4, Casp1, Casp12, Casp4, Cbr3, Cd34, Cd48, Clec4a3, Ctla2a, Ctla2b, D17H6S56E-5, Ear12, Ear2, Ear3, Esm1, Gbp2b, Gpnmb, H19, Igfbp1, Lgals3, Lilrb4b, Ly6d, Mmp12, Ms4a7, Myc, Nckap1l, Orm2, Plat, Plek, Pnliprp1, Sbspon, Scd2, Sdcbp2, Sema3b, Slc22a3, Spic, Tekt5, Tgtp1, Treml4, Ubd (PMID 31278416)
- Mir127, Mir132, Mir134, Mir154, Mir155, Mir1981, Mir222, Mir299a, Mir300, Mir329, Mir337, Mir342, Mir376a, Mir376b, Mir377, Mir379, Mir381, Mir382, Mir409, Mir410, Mir411, Mir425, Mir431, Mir433, Mir434, Mir485, Mir487b, Mir495, Mir500, Mir505, Mir5099, Mir532, Mir540, Mir541, Mir543, Mir665, Mir673 (PMID 32306082)

Ginkgo biloba extract results in decreased expression of mRNA:
- Amdhd1, Asic5, C8a, C8b, Ces1e, Cyp2c23, Cyp2f2, Cyp2u1, Cyp8b1, Dct, Elovl3, Gldc, Hectd2os, Hsd17b13, Hsd3b5, Lrtm1, Mup10, Mup12, Mup13, Mup19, Mup2, Mup3, Mup7, Mup8, Mup9, Perp, Pigr, Rdh16f2, Retsat, S1pr5, Slc3a1, Slco1a1, Sucnr1, Sult2a8, Tstd1 (PMID 31278416)
- Mir145a, Mir1893, Mir1902, Mir26b, Mir31, Mir3470a, Mir3472, Mir470, Mir592, Mir763, Mir871 (PMID 32306082)

Ginkgo biloba extract results in decreased methylation of promoter:
- Apbb1ip, Arhgap15, Blk, C1qb, C1qc, Casp1, Casp12, Casp4, Cd34, Cd48, Chrnb3, Clec4a3, Clnk, Ctla2a, Ctla2b, Dcn, Ear12, Ear2, Ear3, Esm1, Gbp2b, Gpnmb, Krtap3-3, Krtap4-6, Lilrb4b, Mmp12, Ms4a7, Myc, Nckap1l, Or10aa1, Or10aa3, Or13p4, Or9s23, Parvg, Pla2g4a, Plek, Rgs1, S100a4, Sdcbp2, Sema3b, Spic, Treml4 (PMID 31278416)

Ginkgo biloba extract results in increased methylation of promoter:
- Asic5, Atoh1, C8a, C8b, Cyp2c23, Cyp2f2, Cyp2u1, Cyp8b1, Dynlt1c, Elac2, Hey2, Hsd17b13, Lhx1, Lhx1os, Lrtm1, Mup10, Mup12, Mup13, Mup19, Mup7, Mup8, Mup9, Nedd4, Pcdh17, Pdcd4, Perp, Pigr, S1pr5, Shox2, Sim1, Slc3a1, Spry2, Tat, Zbtb18, Zic4 (PMID 31278416)

Ginkgo biloba extract affects the methylation of promoter:
- Cdh8, Dusp6, Egfr, Eif4e, Hnf1a, Lifr, Mdc1, Nras, Pten, Rasgrf1, Rcbtb2, Runx1, Slc49a4, Smc4, Socs2, Socs5, Sox2, Tbr1, Wt1 (PMID 31278416)

Interactions in context:
- Ginkgo biloba extract inhibits the reaction [Lipopolysaccharides results in increased activity of JUN protein] (PMID 11543732)
- Ginkgo biloba extract inhibits the reaction [Lipopolysaccharides results in increased phosphorylation of MAPK1 protein] (PMID 11543732)
- Ginkgo biloba extract inhibits the reaction [Lipopolysaccharides results in increased phosphorylation of MAPK3 protein] (PMID 11543732)
- Ginkgo biloba extract inhibits the reaction [Lipopolysaccharides results in increased activity of [NFKB1 protein binds to NFKB1 protein]] (PMID 11543732)
- Ginkgo biloba extract inhibits the reaction [Lipopolysaccharides results in increased activity of [NFKB1 protein binds to RELA protein]] (PMID 11543732)
- Ginkgo biloba extract inhibits the reaction [Lipopolysaccharides results in increased localization of NFKB1 protein] (PMID 11543732)
- Ginkgo biloba extract inhibits the reaction [Lipopolysaccharides results in increased expression of NOS2 mRNA] (PMID 11518563)
- Ginkgo biloba extract inhibits the reaction [Lipopolysaccharides results in increased expression of NOS2 protein] (PMID 11518563)
- Ginkgo biloba extract inhibits the reaction [[Lipopolysaccharides results in increased expression of NOS2 protein] which results in increased chemical synthesis of Nitric Oxide] (PMID 11518563)
- Ginkgo biloba extract inhibits the reaction [Lipopolysaccharides results in increased expression of TNF protein] (PMID 11543732)
